RAD18 (Homo sapiens): relations recorded in Comparative Toxicogenomics Database
Pathway Commons computed the links between genes from records about chemicals. Many just mean that two genes share a chemical or a treatment in the cited papers.

RAD18 has its expression controlled by TP53 [PMID 36634904].
RAD18 is affected by FR900359 [PMID 37730182]; N-acetyl-L-cysteine [PMID 32433928]; all-trans-retinoic acid [PMID 20530235, 33167477]; avobenzone [PMID 31016361]; benzo[a]pyrene [PMID 20064835, 20713471, 26238291]; benzo[a]pyrene diol epoxide I [PMID 19150397, 20382639]; biphenyl-4-amine [PMID 24857880, 32433928]; bisphenol A [PMID 26982218, 29275510, 35667523]; caffeine [PMID 35688186]; calcitriol [PMID 21592394]; coumestrol [PMID 19167446]; doxorubicin [PMID 27181935, 36634904]; fenthion [PMID 33221015]; hexadecanoic acid [PMID 28073184]; paracetamol [PMID 22230336]; potassium dichromate [PMID 23718831]; rotenone [PMID 18191903]; silicon dioxide [PMID 25895662]; sodium arsenite [PMID 28589171]; sunitinib [PMID 31533062]; terbufos [PMID 33221015]; testosterone [PMID 21592394]; thimerosal [PMID 27188386]; trichostatin A [PMID 24935251]; valproic acid [PMID 23179753, 25979313, 27188386, 28001369].
RAD18 is affected by vorinostat [PMID 27188386].